Curated chemical-gene interactions, Comparative Toxicogenomics Database
Organism: Mus musculus

The compound results in increased expression of mRNA:
- Cyp2b10, Cyp3a11 (PMID 23607986)

Interactions in context:
- NR1I2 gene mutant form inhibits the reaction [the compound results in increased expression of CYP2B10 mRNA] (PMID 23607986)
- NR1I3 gene mutant form inhibits the reaction [the compound results in increased expression of CYP2B10 mRNA] (PMID 23607986)
- NR1I2 gene mutant form inhibits the reaction [the compound results in increased expression of CYP3A11 mRNA] (PMID 23607986)
- NR1I3 gene mutant form inhibits the reaction [the compound results in increased expression of CYP3A11 mRNA] (PMID 23607986)
- NR1I2 protein results in increased susceptibility to the compound (PMID 23607986)
- NR1I3 protein results in increased susceptibility to the compound (PMID 23607986)

Compound: sulfoxaflor (MeSH C560328)
